# PKD2
Organism: Homo sapiens
Modification: phosphorylation
Protein name: Polycystin-2

Substrates and sites (the sources may list a subunit or partner of the modifying enzyme):
1. PI4KB: Ser294 [KEA; PMID 18669648]
2. PRKD2: Ser876 [HPRD, KEA, PhosphoSite, phosphoELM; PMID 11062248, 12058027]